OptFlux repository model iJW145: Glycerophospholipid metabolism
Organism: Mycoplasmoides pneumoniae M129
8 reactions and 6 genes.
The model file names no subsystems; reactions are grouped by the subsystem or pathway that their identifiers have in BiGG, VMH, KEGG or MetaCyc, so a group may be only a fragment of its pathway.

1. sn-Glycero-3-phosphocholine glycerophosphohydrolase (RR00662)
   sn-Glycero-3-phosphocholine + H2O <-> Choline + H+ + sn-Glycerol 3-phosphate  (cytosol)
   Genes: MPN420

2. sn-Glycerol-3-phosphate:oxygen 2-oxidoreductase (RR00521)
   Oxygen + sn-Glycerol 3-phosphate <-> H2O2 + Dihydroxyacetone phosphate  (cytosol)
   Genes: MPN051

3. phosphatidylglycerophosphate synthase (IR09827)
   CDP-diacylglycerol (Mpn) + sn-Glycerol 3-phosphate -> Phosphatidyl Glycerol-3-Phosphate (Mpn) + H+ + CMP  (cytosol)
   Genes: MPN253

4. phosphatidylglycerophosphatase (IR09828)
   Phosphatidyl Glycerol-3-Phosphate (Mpn) + H2O -> Phosphatidyl Glycerol (Mpn) + Orthophosphate  (cytosol)

5. cardiolipin synthase (Mpn) (IR09829)
   CDP-diacylglycerol (Mpn) + Phosphatidyl Glycerol (Mpn) -> Cardiolipin (Mpn) + H+ + CMP  (cytosol)

6. ATP:choline phosphotransferase (IR00656)
   Choline + ATP -> Choline phosphate + H+ + ADP  (cytosol)
   Genes: MPN532

7. CTP:choline-phosphate cytidylyltransferase (IR01064)
   CTP + Choline phosphate + H+ -> Pyrophosphate + CDPcholine  (cytosol)
   Genes: MPN336

8. phosphatidate cytidylyltransferase (IR09826)
   CTP + H+ + phosphatidic acid (Mpn) -> Pyrophosphate + CDP-diacylglycerol (Mpn)  (cytosol)
   Genes: MPN637

Genes: MPN051, MPN420, MPN532, MPN253, MPN637, MPN336